# tubulin N-terminal N-acetyltransferase
KEGG ortholog K25762
Symbol: NAT9
EC: 2.3.1.308

Functional classification
  KEGG Orthology (KO) > Brite Hierarchies > Protein families: signaling and cellular processes > Cytoskeleton proteins
  Enzymes > 2. Transferases > 2.3  Acyltransferases > 2.3.1  Transferring groups other than aminoacyl groups > 2.3.1.308  tubulin N-terminal N-acetyltransferase NAT9
  Cytoskeleton proteins > Eukaryotic cytoskeleton proteins > Microtubules > Tubulin-binding proteins > Others

Genes in model organisms
  Homo sapiens (human): NAT9
  Mus musculus (house mouse): Nat9
  Drosophila melanogaster (fruit fly): Mnat9
  Caenorhabditis elegans (nematode): Y67D2.5
  Arabidopsis thaliana (thale cress): AT2G04845
  Rattus norvegicus (rat): Nat9
  Danio rerio (zebrafish): nat9
  Schizosaccharomyces pombe (fission yeast): SPOM_SPBC577.03C
  Oryza sativa japonica (Japanese rice): 4331926

References
  Mok JW and Choi KW. Novel function of N-acetyltransferase for microtubule stability and JNK signaling in Drosophila organ development. Proc Natl Acad Sci U S A 118:e2010140118 (2021) doi:10.1073/pnas.2010140118
